Caldesmon (cpd11745) in ModelSEED biochemistry

KEGG C00759

Formed in:
- H2O + Caldesmon phosphate <=> Phosphate + Caldesmon (rxn06270, EC 3.1.3.55)
Consumed in:
- ATP + Caldesmon <=> ADP + Caldesmon phosphate (rxn06269, EC 2.7.11.17)